Category: checkpoint tim
Organism: Homo sapiens
Source: ICELLNET, functional category of intercellular communication
Parent category: receptor

Members (1):
1. HAVCR2